# Wolf-Hirschhorn Syndrome
Organism: Homo sapiens
Source: DisGeNet, disease

Members (7):
CPLX1, CTBP1, FGFRL1, LETM1, MSX1, NELFA, NSD2